Reaction: 2 Fe(II)-[cytochrome c] (MNXM1090057) + N-methylmyosmine (MNXM97579) = 2 Fe(III)-[cytochrome c] (MNXM1090881) + (S)-nicotine (MNXM727560)
Not balanced or not checked.
Compounds:
- Fe(II)-[cytochrome c] (MNXM1090057; rheaG:10350)
- N-methylmyosmine (MNXM97579; chebi:193521), C10H13N2, charge 1, SMILES C[NH+]1CCC=C1C1=CN=CC=C1
- Fe(III)-[cytochrome c] (MNXM1090881; rheaG:14399)
- (S)-nicotine (MNXM727560; chebi:59806), C10H15N2, charge 1, SMILES C[NH+]1CCC[C@H]1C1=CN=CC=C1

The same reaction in each source database:
- Rhea: (S)-nicotine + 2 Fe(III)-[cytochrome c] = N-methylmyosmine + 2 Fe(II)-[cytochrome c] + 2 H(+)

Names: nicotine dehydrogenase
EC numbers: 1.4.2.2 (nicotine dehydrogenase)
Source identifiers: Rhea 73655
MetaNetX MNXR201954
